Reaction: NADPH + O2 + Amodiaquine <-> H2O + NADP+ + N-desethyl Amodiaquine (SABIO-RK)

Homo sapiens: unspecific monooxygenase (EC 1.14.14.1).
  NADPH + Amodiaquine + O2 => N-desethyl Amodiaquine + H2O + NADP+; recombinant; pH 7.4, 37 °C; concentration(Amodiaquine) 2.5e-07 to 8e-05 M, Km(Amodiaquine) 1.35e-06 ± 3.6e-08 M, concentration(NADPH) 0.001 M, concentration(unknown compound) 0.1 mg/ml, Vmax/Km(Amodiaquine) 1.395e+05 ± 4833 M^-1 s^-1, Vmax 0.1883 ± 0.0025 mol s^-1 mol^-1
Homo sapiens: unspecific monooxygenase (EC 1.14.14.1), CYP2C8 (P10632). Source: Functional characterization of 12 allelic variants of CYP2C8 by assessment of paclitaxel 6α-hydroxylation and amodiaquine N-deethylation (PMID 26427316).
  Amodiaquine + O2 + NADPH => NADP+ + N-desethyl Amodiaquine + H2O; tissue liver
  O2 + NADPH + Amodiaquine => NADP+ + H2O + N-desethyl Amodiaquine; tissue liver
  values for wildtype CYP2C8.1, pH 7.4, 37.0 °C: Km(Amodiaquine) 1.35e-06 M
  values for mutant CYP2C8.2 (I269F), pH 7.4, 37.0 °C: Km(Amodiaquine) 1.76e-06 M
  values for mutant CYP2C8.3 (R139K, K399R), pH 7.4, 37.0 °C: Km(Amodiaquine) 1.19e-06 M
  values for mutant CYP2C8.4 (I264M), pH 7.4, 37.0 °C: Km(Amodiaquine) 1.7e-06 M
  values for mutant CYP2C8.6 (G171S), pH 7.4, 37.0 °C: Km(Amodiaquine) 1.78e-06 M
  values for mutant CYP2C8.8 (R186G), pH 7.4, 37.0 °C: Km(Amodiaquine) 1.31e-06 M
  values for mutant CYP2C8.9 (K247R), pH 7.4, 37.0 °C: Km(Amodiaquine) 1.28e-06 M
  values for mutant CYP2C8.10 (K383N), pH 7.4, 37.0 °C: Km(Amodiaquine) 1.18e-06 M
  values for mutant CYP2C8.12 (461delV), pH 7.4, 37.0 °C: Km(Amodiaquine) 1.13e-06 M
  values for mutant CYP2C8.13 (I223M), pH 7.4, 37.0 °C: Km(Amodiaquine) 1.48e-06 M